MIBiG BGC0002518: syringafactin A, syringafactin C

Organism: Pseudomonas sp. SZ57 (NCBI taxon 2662259)
Biosynthetic class: NRPS, Type I
Locus: WIBD01000002.1, positions 152549-163109. Evidence linking the locus to the compound: Knock-out studies
Annotation: completeness unknown, quality questionable.

Compounds
- syringafactin A: SMILES CCCCCCCC(O)CC(=O)NC(CC(C)C)C(=O)NC(CC(C)C)C(=O)NC(CCC(N)=O)C(=O)NC(CC(C)C)C(=O)NC(C(=O)NC(C(=O)NC(CC(C)C)C(=O)NC(CC(C)C)C(=O)O)C(C)C)C(C)O; database ids npatlas:NPA032805
- syringafactin C: SMILES CCCCCCCC(O)CC(=O)NC(CC(C)C)C(=O)NC(CC(C)C)C(=O)NC(CCC(N)=O)C(=O)NC(CC(C)C)C(=O)NC(C(=O)NC(C(=O)NC(CC(C)C)C(=O)NC(CC(C)C)C(=O)O)C(C)CC)C(C)O; database ids npatlas:NPA032806

Genes, in cluster order
- GE543_00945 (MQQ32957.1): helix-turn-helix transcriptional regulator
- GE543_00950 (MQQ32958.1): amino acid adenylation domain-containing protein. predicted role: biosynthetic; domain order Condensation_Starter - AMP-binding - PCP - Condensation_Dual - AMP-binding - PCP - Condensation_Dual - AMP-binding - PCP

References: PMID 3526668, doi:10.1073/pnas.2013759118